Ortholog: nitrogen fixation protein NifU and related proteins
KEGG ortholog K04488
Symbol: iscU, nifU

Functional classification:
KEGG Orthology (KO) > Not Included in Pathway or Brite > Unclassified: metabolism > Energy metabolism

Genes in model organisms:
Escherichia coli K-12 MG1655: iscU
Bacillus subtilis subsp. subtilis 168: iscU
Mycobacterium tuberculosis H37Rv: Rv1465
Pseudomonas aeruginosa PAO1: iscU

Cross-references:
COG: COG0822
